ADIPOR2
Organism: Homo sapiens
Protein name: Adiponectin receptor protein 2

Ligands in cell-cell communication lists:
1. ADIPOQ (Adiponectin): listed by Baccin 2019 (via LIANA), CellCall (via LIANA), CellChatDB (via LIANA), CellChatDB v2, CellTalkDB, Cellinker (via LIANA), ConnectomeDB2025, EMBRACE (via LIANA), HPMR (via LIANA), LIANA consensus, LRdb, NicheNet v1, NicheNet v2, OmniPath ligrecextra, Qiao 2014, Ramilowski 2015, connectomeDB2020, iTALK; ADIPONECTIN signalling; secreted signaling; secreted ligand; inferred from the human pair; literature supported; stimulation; PMID 21284979, 12802337, 12802330, 16622416